Apramycin (cpd01096) in ModelSEED biochemistry

formula C21H46N5O11, charge 5, mass 544.0; SMILES C[NH2+][C@@H]1[C@@H](O[C@H]2O[C@H](CO)[C@@H]([NH3+])[C@H](O)[C@H]2O)O[C@H]2C[C@@H]([NH3+])[C@@H](O[C@H]3[C@H](O)[C@@H](O)[C@H]([NH3+])C[C@@H]3[NH3+])O[C@@H]2[C@@H]1O; InChIKey XZNUGFQTQHRASN-XQENGBIVSA-S

KEGG C01555; MetaCyc CPD-14157

Formed in:
- H2O [inside] + ATP [inside] + Apramycin [inside] => ADP [inside] + Phosphate [inside] + H+ [inside] + Apramycin [outside] (rxn18800, EC 3.6.3.44)